A glycan

Properties:
- Composition: (Man)5 (acyl)1 (Ino-P)1

Pathways:
- Lipoarabinomannan (LAM) biosynthesis (map00571)
- Metabolic pathways (map01100)
- Tuberculosis (map05152)

Name of this glycan: Triacylated phosphatidyl-myo-inositol pentamannoside
KEGG glycan G13105
Also called: Ac1PIM5; (Man)5 (acyl)1 (Ino-P)1

References:
- Morita YS et al. Biosynthesis of mycobacterial phosphatidylinositol mannosides. Biochem J 378:589-97 (2004) PMID:14627436
